JUND (Homo sapiens): relations recorded in Comparative Toxicogenomics Database
Gene-to-gene relations here were derived automatically, often by joining two papers through a shared chemical. They need not mean that one gene acts on the other.

JUND controls expression of CDKN1B [PMID 18454173]; CYP2C9 [PMID 24830941]; TES [PMID 18454173].
JUND has its expression controlled by IFNA2 [PMID 17077332]; TES [PMID 18454173]; TNF [PMID 22705379].
JUND has its state changed by ABCB1 [PMID 10620351, 15112361]; ADIPOQ [PMID 19081562, 23019147]; AKR1C3 [PMID 19010312, 20036328, 23019147]; AQP7 [PMID 11972053, 32406909]; AQP9 [PMID 11972053, 19341753, 32406909]; AS3MT [PMID 28537708, 32406909]; BMP15 [PMID 22366471, 23019147]; BMP2 [PMID 23019147, 23313114]; CGA [PMID 19501113, 20378682, 22451503, 23019147]; CGB3 [PMID 8263139, 18191855, 19368227, 20130263, 22429990, 22461451 and 2 more]; CGB5 [PMID 8263139, 18191855, 19368227, 20130263, 22429990, 22461451 and 2 more]; CGB8 [PMID 8263139, 18191855, 19368227, 20130263, 22429990, 22461451 and 2 more]; COMT [PMID 15288375, 23019147]; CTSL [PMID 23968587, 32406909]; CYP19A1 [PMID 9435150, 16024248, 16030167, 16054388, 16569475, 21259292 and 4 more]; CYP1A1 [PMID 23019147, 31374317]; CYP1A2 [PMID 12814970, 15294457, 15814102, 23019147]; CYP1B1 [PMID 15479032, 23019147]; CYP2B6 [PMID 15294457, 15814102]; CYP2C19 [PMID 9714305, 23019147]; CYP2D6 [PMID 15294457, 15814102]; CYP3A4 [PMID 15294457, 15814102]; ESR1 [PMID 16061840, 23019147]; ESRRA [PMID 20351196, 23019147]; FGF8 [PMID 23019147].
JUND has its state changed by FGF9 [PMID 22798350, 23019147]; FSHB [PMID 8263139, 17028438, 18535249, 19081562, 19501113, 22067323 and 12 more]; GDF9 [PMID 22366471, 23019147]; GSTO1 [PMID 16930657, 32406909]; HSD17B1 [PMID 16054388, 18855374, 23019147]; HSD17B12 [PMID 16166196, 17280614, 17641292, 23019147]; HSD17B2 [PMID 16054388, 23019147]; HSD17B4 [PMID 16054388, 23019147]; HSD17B7 [PMID 16054388, 23019147]; IGF1 [PMID 17656051, 19081562, 21239528, 21315524, 22798350, 23019147 and 2 more]; IGF2 [PMID 23019147, 24055520]; LHB [PMID 8263139, 19394185, 23019147, 23433069]; NAMPT [PMID 23019147, 23315983]; PNP [PMID 12928150, 19248796, 32406909]; PRL [PMID 2943108, 12650681, 23019147]; SLC22A1 [PMID 10620351, 24947867]; SLC22A6 [PMID 21244849, 23019147]; SLCO1A2 [PMID 10620351, 24947867]; SLCO1B1 [PMID 10620351, 16479312, 24947867, 32406909]; SLCO1B3 [PMID 10620351, 24947867]; SLCO2A1 [PMID 10620351, 24947867]; SLCO2B1 [PMID 10620351, 24947867]; SLCO5A1 [PMID 10620351, 24947867]; SULT1E1 [PMID 23019147]; TGFB1 [PMID 18635743, 23019147].
JUND has its state changed by TNF [PMID 16030167, 23019147].
JUND is affected by (+)-Pimaric acid [PMID 22705379]; (-)-anisomycin [PMID 18241849]; 17beta-estradiol [PMID 14699072, 23019147]; 2,3,7,8-tetrachlorodibenzodioxine [PMID 8917696, 16611356, 20106945, 21496263, 24058054, 33387578]; 2-tert-butylhydroquinone [PMID 24830941]; 4,4'-sulfonyldiphenol [PMID 31601247]; 4-hydroxynon-2-enal [PMID 12419474]; 5-aza-2'-deoxycytidine [PMID 17064661]; 8-Br-cAMP [PMID 22079614]; Arsenic Trioxide [PMID 15761015, 17077332]; CGP 52608 [PMID 28238834]; Chitosamine [PMID 17925024]; Copper [PMID 30911355]; Delta(9)-tetrahydrocannabinol [PMID 18454173, 32103029]; Glucosamine [PMID 17925024]; Glyphosate [PMID 31295307]; Licochalcone B [PMID 33647349]; N(alpha)-methyl-L-tryptophan [PMID 31054353]; Nodularin [PMID 27061667]; Resveratrol [PMID 15767336, 16624241, 23557933]; U0126 [PMID 31639410]; Zinc deficiency [PMID 18593933]; acetylsalicylic acid [PMID 14976132]; all-trans-retinoic acid [PMID 16604517, 17045167, 33167477]; amphetamine [PMID 15814102].
JUND is affected by ampicillin [PMID 21632981]; androgen [PMID 15486991]; anthra[1,9-cd]pyrazol-6(2H)-one [PMID 24830941]; arsenite(3-) [PMID 32406909]; atazanavir sulfate [PMID 32152650]; atrazine [PMID 22378314]; benzo[a]pyrene [PMID 20106945, 22300585, 26238291, 27195522]; benzo[a]pyrene diol epoxide I [PMID 20018196]; benzo[e]pyrene [PMID 30157460]; beta-naphthoflavone [PMID 32151702]; bisphenol A [PMID 23019147, 25181051, 30903817]; bortezomib [PMID 20977926]; cadmium atom [PMID 21694771]; cadmium dichloride [PMID 33309878]; caffeine [PMID 35688186]; calcitriol [PMID 16002434]; chelator [PMID 30911355]; chenodeoxycholic acid [PMID 32152650]; chloropicrin [PMID 26352163]; cinnamaldehyde [PMID 17178418]; cisplatin [PMID 27594783]; cocaine [PMID 15814102]; copper(II) sulfate [PMID 19549813]; coumarin [PMID 35688186]; curcumin [PMID 17148446].
JUND is affected by cyclosporin A [PMID 20106945, 32152650]; deoxycholic acid [PMID 32152650]; deoxynivalenol [PMID 22846391, 33309878, 33890134, 35307453]; depsipeptide [PMID 17064661]; diazinon [PMID 22964155]; diclofenac [PMID 19022234]; dieldrin [PMID 31068361]; diuron [PMID 35967413]; docosahexaenoic acid [PMID 17077332]; emodin [PMID 17077332]; formaldehyde [PMID 20655997]; fucoidan [PMID 16201850]; genistein [PMID 23019147]; geraniol [PMID 27683099]; glycochenodeoxycholic acid [PMID 32152650]; glycocholic acid [PMID 32152650]; glycodeoxycholic acid [PMID 32152650]; hydrogen peroxide [PMID 12419474, 26846883]; isoflavones [PMID 17374662]; leflunomide [PMID 28988120]; luteolin [PMID 16343431]; mechlorethamine [PMID 31639410]; metformin [PMID 19022234]; methapyrilene [PMID 30157460]; motexafin gadolinium [PMID 16357179].
JUND is affected by nefazodone [PMID 32152650]; nickel atom [PMID 23195993]; ozone [PMID 35430440]; paracetamol [PMID 21420995, 29067470, 33387578]; pesticide [PMID 28396702]; phorbol 13-acetate 12-myristate [PMID 10620351, 11507057, 17148446, 18755854]; piroxicam [PMID 21858171]; pomalidomide [PMID 15292067]; potassium dichromate [PMID 23718831]; progesterone [PMID 18037150]; quercetin [PMID 10620351, 21632981]; quinomethionate [PMID 15387888]; reactive oxygen species [PMID 25800948]; rigosertib [PMID 22351695]; rotenone [PMID 29955902]; sertraline [PMID 24865413]; sodium arsenite [PMID 11353140, 12220541, 12475910, 12760830]; sulforaphane [PMID 31838189]; sulindac [PMID 11906190]; tert-butyl hydroperoxide [PMID 12419474]; thapsigargin [PMID 29453283]; thimerosal [PMID 27188386]; tunicamycin [PMID 17127020, 29453283]; urethane [PMID 28818685]; valproic acid [PMID 15901671, 21427059, 29154799].
JUND is affected by vanillin [PMID 17178418]; vorinostat [PMID 27188386]; zinc acetate [PMID 16357179].
JUND is in a complex with CYP1A2; CYP2C9; ESR1; FOSL1; FOSL2; G3BP1; RORA.